Chlordan
Alligator mississippiensis, Comparative Toxicogenomics Database, MeSH D002706

Interactions in context:
- [Dieldrin co-treated with Chlordan] inhibits the reaction [Estradiol binds to ESR1 protein] (PMID 9168004)
- [Toxaphene co-treated with Chlordan] inhibits the reaction [Estradiol binds to ESR1 protein] (PMID 9168004)
